ZIM2-AS1 (Homo sapiens): relations recorded in Comparative Toxicogenomics Database

ZIM2-AS1 is affected by aristolochic acid A [PMID 33212167].